Crp regulon
Bacteroides ovatus ATCC 8483, RegPrecise 3

Regulator family: CRP
Regulator locus tag: BACOVA_05152
Regulog: Crp - Bacteroidaceae
Regulator type: Transcription factor
Regulation mode: activator
Size: 31 genes in 11 operons
Method: comparative genomics reconstruction; positions are relative to the first gene's start codon

Regulated operons:
- uxuR-uxuB-uxuA. Site: TCTTATGTTTAACAACATGTAT at -162 (score 5.3). Genes: uxuR (BACOVA_00860): Predicted transcriptional regulator for glucuronate catabolism, LacI family; uxuB (BACOVA_00859): D-mannonate oxidoreductase (EC 1.1.1.57); uxuA (BACOVA_00858): Mannonate dehydratase (EC 4.2.1.8).
- crp. Site: TTTTGTGCTGTATAACACAGTT at -33 (score 4.8). Genes: crp (BACOVA_05152): transcriptional regulator, Crp/Fnr family.
- PF09719. Site: TAAAGTGTTATATAACATAAAA at -107 (score 5.3). Genes: PF09719 (BACOVA_02257): Putative redox-active protein (C_GCAxxG_C_C).
- BACOVA_03166. Site: TTTTATGCTATAAAACATATTC at -135 (score 5.8). Genes: BACOVA_03166: hypothetical protein.
- fucR-fucI-fucA-fucK-fucU-fucP. Site: TTTTCTGCTATAAAACATATCA at -100 (score 5.8). Genes: fucR (BACOVA_03849): Transcriptional regulator of fucose utilization, GntR family; fucI (BACOVA_03850): L-fucose isomerase (EC 5.3.1.25); fucA (BACOVA_03851): L-fuculose phosphate aldolase (EC 4.1.2.17); fucK (BACOVA_03852): L-fuculokinase (EC 2.7.1.51); fucU (BACOVA_03853): Possible alternative L-fucose mutarotase; fucP (BACOVA_03854): L-fucose permease.
- xylR-xylB-xylA-xylE. Site: AACAATGTTTTATAGCATGTTT at -80 (score 4.2). Genes: xylR (BACOVA_02532): Predicted regulator of xylose utilization, NrtR family; xylB (BACOVA_02533): Xylulose kinase (EC 2.7.1.17); xylA (BACOVA_02534): Xylose isomerase (EC 5.3.1.5); xylE (BACOVA_02535): D-xylose proton-symporter XylE.
- araM-araP-araR-araD-araA-araB. Site: ATTTATGCTGCACAACATATAA at -105 (score 5.9). Genes: araM (BACOVA_01715): Aldose 1-epimerase (EC 5.1.3.3), L-arabinose mutarotase; araP (BACOVA_01714): Predicted sodium-dependent arabinose transporter; araR (BACOVA_01713): Predicted transcriptional regulator for arabinose utilization, NrtR family; araD (BACOVA_01712): L-ribulose-5-phosphate 4-epimerase (EC 5.1.3.4); araA (BACOVA_01711): L-arabinose isomerase (EC 5.3.1.4); araB (BACOVA_01710): Ribulokinase (EC 2.7.1.16).
- nupG. Site: CATTATGTTGTATAACATAAAC at -269 (score 5.6). Genes: nupG (BACOVA_05132): Nucleoside permease NupG.
- PF01694-PF01694-PF03372-PF01432-secDF. Sites: ATATATGTTACACAAAAGATTA at -195 (score 5); TTTCATGCTTTAAAACAGAATT at -66 (score 5.4). Genes: PF01694 (BACOVA_02079): Peptidase S54, rhomboid domain; PF01694 (BACOVA_02080): Peptidase S54, rhomboid domain; PF03372 (BACOVA_02081): Endonuclease/exonuclease/phosphatase; PF01432 (BACOVA_02082): Peptidase M3A/M3B, thimet/oligopeptidase F; secDF (BACOVA_02083): Preprotein translocase subunits SecD-SecF.
- serB. Site: TTTTATGTTATTTAGCATAAAA at -66 (score 6.3). Genes: serB (BACOVA_02567): Phosphoserine phosphatase (EC 3.1.3.3).
- pflB-pflA. Site: TTTTATGTTGAAAAGCATAAAA at -113 (score 6.1). Genes: pflB (BACOVA_05597): Pyruvate formate-lyase (EC 2.3.1.54); pflA (BACOVA_05596): Pyruvate formate-lyase activating enzyme (EC 1.97.1.4).
